phosphatidylethanolamine:1-dephospho-KDO2-lipid-A ethanolaminephosphotransferase
KEGG reaction R12202

Equation:
Phosphatidylethanolamine + 1-Dephospho-KDO2-lipid A <=> Diacylglycerol + 1-PEtN-KDO2-lipid A

Compounds:
- Diacylglycerol (C00165, C5H6O5R2)
- Phosphatidylethanolamine (C00350, C7H12NO8PR2)
- 1-Dephospho-KDO2-lipid A (C21994, C128H237N2O36P)
- 1-PEtN-KDO2-lipid A (C21995, C130H243N3O39P2)

Substrate-product pairs:
- 1-Dephospho-KDO2-lipid A / 1-PEtN-KDO2-lipid A (RC00078)

Pathways:
- Lipopolysaccharide biosynthesis (map00540)
- Metabolic pathways (map01100)

Modules:
- KDO2-lipid A modification pathway (M00867)

Enzymes:
- lipid A phosphoethanolamine transferase (EC 2.7.8.43)

Orthologs:
- lipid A ethanolaminephosphotransferase (eptA, pmrC, K03760): E. coli eptA
